Operon: yfaY
Species: Escherichia coli K-12 MG1655
Database: RegulonDB 14.5
Location: 2362431-2363633, reverse strand
Promoter sequences: the transcription start is the capital letter

Genes in order:
1. yfaY (b2249): IPR008135 CinA family protein YfaY

Transcription units:
- yfaY, from promoter yfaYp, start -22 from yfaY, sequence ttctgtcgcgccattcagtttcttactacgccttatctccctttgcgttatagtgattcgAtaacaaaagcaggagataac. Weak evidence.
